COP1 (ring finger and WD repeat domain 2)
Signalling relations curated in SPIKE. Organism: Homo sapiens.

- Upstream: TP53 activates (+) COP1 by transcription regulation. Automated transfer [Riley 2008, PMID 18431400]
- Downstream: COP1 inhibits (-) TP53 by ubiquitination [Dornan 2004, PMID 15492238]
- Interacts with: CUL4B (Y2H) [PMID 17145710]; JUND [PMID 12615916]; JUN [PMID 12615916]; TP53 (IP) [PMID 15103385, 16713569]; DDB1 (Y2H) [PMID 17145710]; FOXO1 [PMID 18815134]; GRWD1 (Y2H) [PMID 17145710]